Hbb-b2 (MGI:MGI:96022)
GO-CAM causal activity model. Organism: Mus musculus.

Annotated activities:
- Hbb-b2 acts causally upstream of or within erythrocyte development (results in development of erythrocyte) [genetic interaction: PMID 8524813]
- Hbb-b2 acts causally upstream of or within positive regulation of myeloid cell differentiation [mutant phenotype: PMID 21281810]
- Hbb-b2 acts causally upstream of or within regulation of erythrocyte differentiation [mutant phenotype: PMID 21281810]
- Hbb-b2 has oxygen binding; occurs in erythrocyte [mutant phenotype: PMID 21281810]
- Hbb-b2 has protein binding; input Ypel4 [physical interaction: PMID 34354145]
Other statements:
- Hbb-b2 (part of hemoglobin complex (part of erythrocyte)) [mutant phenotype: PMID 8524813]